# TPK1

Organism: Saccharomyces cerevisiae S288C
Source: Gene Ontology annotations (SGD)

Targets (1):
- NEJ1 (S000004255), Nej1p: target of cAMP-dependent protein kinase activity, direct assay, during or as part of double-strand break repair via nonhomologous end joining, peptidyl-serine phosphorylation, PMID 34244791; target of cAMP-dependent protein kinase activity, direct assay, during or as part of protein import into nucleus, peptidyl-serine phosphorylation, PMID 34244791

Regulator gene: S000003700, cAMP-dependent protein kinase catalytic subunit TPK1
